A KEGG ortholog group

Functional classification:
KEGG Orthology (KO) > Brite Hierarchies > Protein families: genetic information processing > Spliceosome
KEGG Orthology (KO) > Brite Hierarchies > RNA family > Non-coding RNAs
Spliceosome > Splicing related RNAs
Non-coding RNAs > Small nucleolar RNA

Name of this ortholog: small nucleolar RNA SNORD7
KEGG ortholog K27200
Symbol: SNORD7

Genes in model organisms:
Homo sapiens (human): SNORD7
Mus musculus (house mouse): Snord7
Rattus norvegicus (rat): Snord7

References:
Dieci G et al. Eukaryotic snoRNAs: a paradigm for gene expression flexibility. Genomics 94:83-8 (2009) PMID:19446021
